Complex: MDC1-H2AFX-TP53BP1 complex
Species: Homo sapiens
Database: CORUM
Description: MDC1 forms complexes with phosporylated H2AFX.
Functions: cell cycle checkpoint signaling; DNA binding; nucleus; DNA repair; DNA damage response
Purification: anti bait coimmunoprecipitation
Reference: PMID 12607005

Subunits (3):
- H2AX (H2A.X variant histone): Histone H2AX
- MDC1 (mediator of DNA damage checkpoint 1): Mediator of DNA damage checkpoint protein 1
- TP53BP1 (tumor protein p53 binding protein 1): TP53-binding protein 1
